1,1-diphenylhydrazine
Homo sapiens, Comparative Toxicogenomics Database, MeSH C037220

Interactions in context:
- CYP2C9 mRNA results in increased susceptibility to 1,1-diphenylhydrazine (PMID 29555536)

Effects on cell and tissue processes:
- [CYP2C9 mRNA results in increased susceptibility to 1,1-diphenylhydrazine] which results in increased negative regulation of cell population proliferation, in HEK293 Cells (PMID 29555536)
